Pathway figure: The chemical structures and proposed metabolic pathway of vicagrel in humans
Paper: Arylacetamide Deacetylase Is Involved in Vicagrel Bioactivation in Humans. Jinfang Jiang, et al. Front Pharmacol. 2017;8:846. PMC5701912, F1
Possible Homo sapiens genes, matched automatically to the figure's text: CES2, CES1, AADAC, MANEA

Caption: The chemical structures and proposed metabolic pathway of vicagrel in humans. According to a previous report (), vicagrel was hydrolyzed by CES2. Vicagrel is efficiently hydrolyzed in dog intestine where CES2 is not expressed; thus, the involvement of other enzymes is presumed.
